Kinetic measurements of one enzymatic reaction
Homo sapiens: xanthine oxidase (EC 1.17.3.2), XDH (P47989). Source: Xanthine oxidase from human liver: purification and characterization (PMID 3010873).
  forward direction; tissue liver; rate law Michaelis-Menten; pH 6.8, 37 °C; Vmax 1.3e-05 ± 6.667e-07 mol s^-1 g^-1, Km(Purine 2'-deoxyribonucleoside) 0.00028 ± 3.6e-05 M

Reaction: H2O + O2 + Purine 2'-deoxyribonucleoside <-> H2O2 + 7,9-Dihydropurin-8-one 2'-deoxyribonucleoside (SABIO-RK)